Polyunsaturated fatty acid biosynthesis in Papio anubis (Olive baboon)

Class: Lipid metabolism

Member: Acyl-CoA (8-3)-desaturase, gene FADS1, UniProt A4UVI1, EC 1.14.19.44
  (8Z,11Z,14Z)-eicosatrienoyl-CoA + 2 Fe(II)-[cytochrome b5] + O2 + 2 H(+) => (5Z,8Z,11Z,14Z)-eicosatetraenoyl-CoA + 2 Fe(III)-[cytochrome b5] + 2 H2O [RHEA:46424] PMID:22619218
  (8Z,11Z,14Z,17Z)-eicosatetraenoyl-CoA + 2 Fe(II)-[cytochrome b5] + O2 + 2 H(+) => (5Z,8Z,11Z,14Z,17Z)-eicosapentaenoyl-CoA + 2 Fe(III)-[cytochrome b5] + 2 H2O [RHEA:46420] PMID:22619218
  (11E)-octadecenoyl-CoA + 2 Fe(II)-[cytochrome b5] + O2 + 2 H(+) => (5Z,11E)-octadecadienoyl-CoA + 2 Fe(III)-[cytochrome b5] + 2 H2O [RHEA:46060]
  Location: [Isoform 1]: Endoplasmic reticulum membrane; Multi-pass membrane protein. Mitochondrion. [Isoform 2]: Endoplasmic reticulum membrane; Multi-pass membrane protein
  Function: [Isoform 1]: Acts as a front-end fatty acyl-coenzyme A (CoA) desaturase that introduces a cis double bond at carbon 5 located between a preexisting double bond and the carboxyl end of the fatty acyl chain. Involved in biosynthesis of highly unsaturated fatty acids (HUFA) from the essential polyunsaturated fatty acids (PUFA) linoleic acid (LA) (18:2n-6) and alpha-linolenic acid (ALA) (18:3n-3) precursors. Specifically, desaturates dihomo-gamma-linoleoate (DGLA) (20:3n-6) and eicosatetraenoate (ETA) (20:4n-3) to generate arachidonate (AA) (20:4n-6) and eicosapentaenoate (EPA) (20:5n-3), respectively (Probable). As a rate limiting enzyme for DGLA (20:3n-6) and AA (20:4n-6)-derived eicosanoid biosynthesis, controls the metabolism of inflammatory lipids like prostaglandin E2, critical for efficient acute inflammatory response and maintenance of epithelium homeostasis. Contributes to membrane phospholipid biosynthesis by providing AA (20:4n-6) as a major acyl chain esterified into phospholipids. In particular, regulates phosphatidylinositol-4,5-bisphosphate levels, modulating inflammatory cytokine production in T-cells (By similarity). Also desaturates (11E)-octadecenoate (trans-vaccenoate)(18:1n-9), a metabolite in the biohydrogenation pathway of LA (18:2n-6) (By similarity).
  Function: [Isoform 2]: Does not exhibit any catalytic activity toward 20:3n-6, but it may enhance FADS2 activity.
Member: Acyl-CoA 6-desaturase, gene FADS2, UniProt B8R1K0, EC 1.14.19.3
  (9Z,12Z)-octadecadienoyl-CoA + 2 Fe(II)-[cytochrome b5] + O2 + 2 H(+) => (6Z,9Z,12Z)-octadecatrienoyl-CoA + 2 Fe(III)-[cytochrome b5] + 2 H2O [RHEA:47140] PMID:19202133
  (9Z,12Z,15Z)-octadecatrienoyl-CoA + 2 Fe(II)-[cytochrome b5] + O2 + 2 H(+) => (6Z,9Z,12Z,15Z)-octadecatetraenoyl-CoA + 2 Fe(III)-[cytochrome b5] + 2 H2O [RHEA:47144] PMID:19202133
  (9Z,12Z,15Z,18Z,21Z)-tetracosapentaenoyl-CoA + 2 Fe(II)-[cytochrome b5] + O2 + 2 H(+) => (6Z,9Z,12Z,15Z,18Z,21Z)-tetracosahexaenoyl-CoA + 2 Fe(III)-[cytochrome b5] + 2 H2O [RHEA:36999]
  (11E)-octadecenoyl-CoA + 2 Fe(II)-[cytochrome b5] + O2 + 2 H(+) => (6Z,11E)-octadecadienoyl-CoA + 2 Fe(III)-[cytochrome b5] + 2 H2O [RHEA:46064]
  (11Z,14Z)-eicosadienoyl-CoA + 2 Fe(II)-[cytochrome b5] + O2 + 2 H(+) => (8Z,11Z,14Z)-eicosatrienoyl-CoA + 2 Fe(III)-[cytochrome b5] + 2 H2O [RHEA:39567] PMID:19202133
  (11Z,14Z,17Z)-eicosatrienoyl-CoA + 2 Fe(II)-[cytochrome b5] + O2 + 2 H(+) => (8Z,11Z,14Z,17Z)-eicosatetraenoyl-CoA + 2 Fe(III)-[cytochrome b5] + 2 H2O [RHEA:39571] PMID:19202133
  Location: Endoplasmic reticulum membrane; Multi-pass membrane protein
  Evidence for the pathway: curator inference (PMID:19202133)
